Automatic matches of the figure's words to Homo sapiens gene names (unchecked): FASN, SCD, SGMS1

Caption: Pathway of energy and lipid metabolism: The corresponding mRNA as well as metabolite expression values (ratio: tumor/adjacent normal) were indicated. * indicates a significant level of p<0.05 and FDR<0.2 (for metabolites) and a corrected (Benjamini & Hochberg method) p<0.05 (for proteins and transcripts), respectively. ACL: ATP citrate synthase. ACC: Acetyl-CoA carboxylse. FASN: Fatty acid synthase complex. SCD: Acyl-CoA desaturase. SGMS1: Phosphatidylcholine:ceramide cholinephosphotransferase 1.
Paper: Integration of tissue metabolomics, transcriptomics and immunohistochemistry reveals ERG- and gleason score-specific metabolomic alterations in prostate cancer. Sebastian Meller, et al. Oncotarget. 2016 Jan 12;7(2):1421-1438. PMC4811470, F2
Pathway figure: Integration of tissue metabolomics, transcriptomics and immunohistochemistry reveals ERG- and gleason score-specific metabolomic alterations in prostate cancer
